A drug

## Properties
* Formula: C6368H9924N1724O1994S44
* Exact mass: 143859.5861
* Mol weight: 143948.24
* Type: Peptide Monoclonal antibody
* Sequence: (Heavy chain) EVQLVESGGG LIQPGGSLRL SCAASGFALR MYDMHWVRQT IDKRLEWVSA VGPSGDTTYA DSVKGRFAVS RENAKNSLSL QMNSLTAGDT AIYYCVRSDR GVAGLFDSWG QGILVTVSSA STKGPSVFPL APSSKSTSGG TAALGCLVKD YFPEPVTVSW NSGALTSGVH TFPAVLQSSG LYSLSSVVTV PSSSLGTQTY ICNVNHKPSN TKVDKKVEPK SCDKTHTCPP CPAPELLGGP SVFLFPPKPK DTLMISRTPE VTCVVVDVSH EDPEVKFNWY VDGVEVHNAK TKPREEQYNS TYRVVSVLTV LHQDWLNGKE YKCKVSNKAL PAPIEKTISK AKGQPREPQV YTLPPSRDEL TKNQVSLTCL VKGFYPSDIA VEWESNGQPE NNYKTTPPVL DSDGSFFLYS KLTVDKSRWQ QGNVFSCSVM HEALHNHYTQ KSLSLSPGK (Light chain) DIQMTQSPSS LSASVGDRIT ITCRASQAFD NYVAWYQQRP GKVPKLLISA ASALHAGVPS RFSGSGSGTH FTLTISSLQP EDVATYYCQN YNSAPLTFGG GTKVEIKRTV AAPSVFIFPP SDEQLKSGTA SVVCLLNNFY PREAKVQWKV DNALQSGNSQ ESVTEQDSKD STYSLSSTLT LSKADYEKHK VYACEVTHQG LSSPVTKSFN RGEC (Disulfide bridge: H22-H95, H146-H202, H222-L214, H228-H'228, H231-H'231, H263-H323, H369-H427, H'22-H'95, H'146-H'202, H'222-L'214, H'263-H'323, H'369-H'427, L23-L88, L134-L194, L'23-L'88, L'134-L'194)

## Efficacy
* Antiviral

## Diseases
* Zaire ebolavirus infection

## Targets
* Zaire ebolavirus glycoprotein GP1

## Pathways of the targets
* Viral genome structure (ko03230)

Name of this drug: Ansuvimab (USAN)
KEGG drug D11875
Also called: Ansuvimab-zykl; Ebanga (TN)

## Classification
* Anatomical Therapeutic Chemical (ATC) classification > J ANTIINFECTIVES FOR SYSTEMIC USE > J06 IMMUNE SERA AND IMMUNOGLOBULINS > J06B IMMUNOGLOBULINS > J06BD Antiviral monoclonal antibodies > J06BD04 Ansuvimab
* Antimicrobials > Antivirals > Entry, fusion or uncoating inhibitor > Ebolavirus glycoprotein
* New drug approvals in the USA [br08319.html] > New molecular entities and new therapeutic biological products
* New drug approvals in the USA, Europe and Japan [br08328.html] > Approval dates by FDA, EMA and PMDA

## Comment
* Treatment of Ebola virus
* ATC code: J06BD04
* Product: D11875<US>

## Cross-references
* CAS: 2266625-91-4
* PubChem: 433774550
